Pathway figure: Stat3 interactions in glioma biology
Paper: STATus and Context within the Mammalian Nervous System. Prithi Rajan. Mol Med. 2011 Sep-Oct;17(9-10):965-973. PMC3188880, F2
Automatic matches of the figure's words to Homo sapiens gene names (unchecked): STAT3, JAK2, OSM, IFNG, EBP, BMP4, LIF

Caption: Stat3 interactions in glioma biology. There is evidence for a role for Stat3 in tumor cells, immune cells and endothelial cells within gliomas. Stat3 mediated proliferative/survival signals downstream of LIF or IL-6. It also possibly mediates differentiation downstream of BMP/mTOR activation. Several genetic and epigenetic mutations/interactions which impact the Stat3 pathway have been documented, including mutations in the EGFR, hypermethylation of SOCS and BMPR promoters and misregulation of several miRNAs including miR326 which affects notch signals. Stat3 also appears to be an important regulator of mesenchymal transformation events. These interactions are impacted by levels of ERK and notch signals present within the cells. Inflammation results in the activation of several pathways which impinge directly on levels of activated Stat3. These include upregulation of notch signaling and recruitment of OSM and IFNγ mediated signals. Stat3 plays an important role in the immunotolerance of the tumor by the host. It also is involved in the production of angiogenic factors in the tumor microenvironment, and in the mediation of VEGF signaling in endothelial cells within the tumor.
